OptFlux repository model iJK849: Pentose phosphate pathway, oxidative phase, glutathione
Organism: an organism that the file does not name
1 reaction.

- p6gluc + Nicotinamide adenine dinucleotide phosphate -> ru5p + CO2 + Nicotinamide adenine dinucleotide phosphate - reduced + H+ in the cytosol. phosphogluconate dehydrogenase (decarboxylating), no gene assigned.